Polypeptide chain elongation in Treponema denticola (strain ATCC 35405 / DSM 14222 / CIP 103919 / JCM 8153 / KCTC 15104)

Class: Protein biosynthesis

Member: Elongation factor P, gene efp (TDE_0968), UniProt Q73P31
  Location: Cytoplasm
  Function: Involved in peptide bond synthesis. Stimulates efficient translation and peptide-bond synthesis on native or reconstituted 70S ribosomes in vitro. Probably functions indirectly by altering the affinity of the ribosome for aminoacyl-tRNA, thus increasing their reactivity as acceptors for peptidyl transferase.
  Evidence for the pathway: by sequence model
